CYP4F30P (Homo sapiens): relations recorded in Comparative Toxicogenomics Database

CYP4F30P is affected by (+)-catechin [PMID 24763279]; aflatoxin B1 [PMID 27153756]; valproic acid [PMID 29154799].